MNXR137543: mycolic-acid-conglomeration-flux

Reaction: Mycolate compounds (all) = methoxy-meroacid-2-mycolate
Not balanced or not checked.

The same reaction in each source database:
- ModelSEED rxn13502 (mycolic-acid-conglomeration-flux; MYCFLUX5): methoxy-meroacid-2-mycolate = mycolate compounds (all)
